A compound

Properties:
  Formula: C7H7ClO
  Exact mass: 142.0185
  Mol weight: 142.58

The compound described above: 2-Chloro-4-methylphenol
KEGG compound C15220
Also called: 2-Chloro-p-cresol

Cross-references:
  CAS: 6640-27-3
  PubChem: 17396217
  NIKKAJI: J27.285J
